CREBZF (Homo sapiens): relations recorded in Comparative Toxicogenomics Database
Gene-to-gene relations here were derived automatically, often by joining two papers through a shared chemical. They need not mean that one gene acts on the other.

CREBZF has its expression controlled by NOG [PMID 27188386].
CREBZF is affected by (-)-demecolcine [PMID 23649840]; (-)-epigallocatechin 3-gallate [PMID 22079256]; 2,2',4,4'-Tetrabromodiphenyl ether [PMID 19095052]; 2-palmitoylglycerol [PMID 37199045]; CH-223191 [PMID 28655636]; FR900359 [PMID 37730182]; Vincristine [PMID 23649840]; Zinc deficiency [PMID 22171008]; aflatoxin B1 [PMID 27153756]; all-trans-retinoic acid [PMID 33167477]; aristolochic acid A [PMID 33212167]; benzo[a]pyrene [PMID 27901495]; bisphenol A [PMID 29275510]; butanal [PMID 26079696]; cisplatin [PMID 27392435]; dorsomorphin [PMID 27188386]; formaldehyde [PMID 20655997]; hydrogen peroxide [PMID 18951874]; methyl methanesulfonate [PMID 23649840]; methylmercury chloride [PMID 28001369]; perfluorooctane-1-sulfonic acid [PMID 27153767]; potassium chromate [PMID 22079256]; tetrathiomolybdate(2-) [PMID 19323979]; trichostatin A [PMID 26272509, 27188386]; urethane [PMID 28818685].
CREBZF is affected by valproic acid [PMID 21427059, 23179753, 24383497, 25979313].